MNXR167286: reaction in the MetaNetX namespace

Reaction: sn-glycerol 3-phosphate + (9Z,12Z)-octadecadienoyl-CoA = CoA + 1-(9Z,12Z)-octadecadienoyl-sn-glycero-3-phosphate
Mass and charge balanced.
Compounds:
- sn-glycerol 3-phosphate (MNXM66; chebi:57597), C3H7O6P, charge -2, SMILES O=P([O-])([O-])OC[C@H](O)CO
- (9Z,12Z)-octadecadienoyl-CoA (MNXM735506; chebi:57383), C39H62N7O17P3S, charge -4, SMILES CCCCC/C=C\C/C=C\CCCCCCCC(=O)SCCNC(=O)CCNC(=O)[C@H](O)C(C)(C)COP(=O)([O-])OP(=O)([O-])OC[C@H]1O[C@@H](N2C=NC3=C2N=CN=C3N)[C@H](O)[C@@H]1OP(=O)([O-])[O-]
- CoA (MNXM727276; chebi:57287), C21H32N7O16P3S, charge -4, SMILES CC(C)(COP(=O)([O-])OP(=O)([O-])OC[C@H]1O[C@@H](N2C=NC3=C2N=CN=C3N)[C@H](O)[C@@H]1OP(=O)([O-])[O-])[C@@H](O)C(=O)NCCC(=O)NCCS
- 1-(9Z,12Z)-octadecadienoyl-sn-glycero-3-phosphate (MNXM734171; chebi:74547), C21H37O7P, charge -2, SMILES CCCCC/C=C\C/C=C\CCCCCCCC(=O)OC[C@@H](O)COP(=O)([O-])[O-]

The same reaction in each source database:
- Rhea 37203: (9Z,12Z)-octadecadienoyl-CoA + sn-glycerol 3-phosphate = 1-(9Z,12Z)-octadecadienoyl-sn-glycero-3-phosphate + CoA
